Organism: Homo sapiens

Complexes listed under this subunit:
1. [this subunit] x2 [PDB; PDB:8j0q]

Subunit: TFAP2B